degradacion asp in Piscirickettsia salmonis
Subsystem of Fuentealb2016 - Genome-scale metabolic reconstruction (iPF215) of Piscirickettsia salmonis LF-89 (BioModels MODEL1610250000), a genome-scale metabolic model of Piscirickettsia salmonis. It holds 1 reaction and 1 gene.

- L-Aspartate + O2 (cpd00007_c0_c) + H2O (cpd00001_c0_c) → NH3 (cpd00013_c0_c) + H2O2 + Oxaloacetate in the cytoplasm. L-Aspartic acid:oxygen oxidoreductase (deaminating) (EC 1.4.3.16, 1.4.3.2), encoded by 0000000.0.peg.757.